Candidate Homo sapiens genes, from OCR of the figure and alias matching: EGFR, LAP, CSF3, CSF1, CSF2, CXCR2

Caption: YAP/TAZ role in oncotherapy resistance. (A) Targeted therapy resistance. YAP/TAZ resistance to targeted therapy occurs mainly in EGFR and MAPK inhibitors, in non-small cell lung adenocarcinoma takes place thanks to the induction of high transcription levels of AXL. Meanwhile, YAP promotes resistance to MEK1/2 inhibition in neuroblastomas, with a hyperactive signaling of the RAS gene in cells treated with trametinib. Consequently, the overexpression of YAP produces transcription of genes that stimulate cell cycle entry, EMT, survival and cell death evasion, thus increasing resistance. (B) Chemotherapy resistance. The main mechanism used by YAP/TAZ to induce chemotherapy resistance is by binding to TEA domains, which produces the activation of the promoters of the Cyr61/CTGF oncogenes, causing resistance, evasion of apoptosis and hypoxia when overexpressed on the surface of tumor cells in breast cancer. In juxtaposition, the downregulation of MYPT1 produces the activation of the transcriptional module of the Hippo pathway, enhancing resistance to chemotherapy and the emergence of CSC phenotypes in ovarian cancer. (C) Immunotherapy resistance, PD-L1, CSF1-3, IL-6 and CXCL5 transcription create an enhanced immunosuppression activity by inhibiting monoclonal antibodies whose target is PD-L1. Subsequently, this phenomenon leads to the suppression of cytotoxic lymphocytes activity and a decrease in the production of cytokines resulting in T cell exhaustion. YAP: Yes-associated protein; TAZ: Transcriptional coactivator with PDZ-binding motif; TEAD: Transcriptional enhanced associate domain; MEK: Mitogen-activated protein kinase kinase; ZEB1: Zinc Finger E-Box Binding Homeobox 1; AP-1: activating protein-1; BRD4: Bromodomain Containing 4; CYR61: Cysteine-rich angiogenic inducer 61; MAPK: Mitogen-activated protein kinase; CXCR2: C-X-C Motif Chemokine Receptor 2; CXCL5: C-X-C Motif Chemokine Ligand 5; CSF1-3: Colony-stimulating factor 1–3; GRB2: Growth factor receptor-bound protein 2; TBK1: TANK Binding Kinase 1; NF-KB: nuclear factor kappa-light-chain-enhancer of activated B cells; PI3K: Phosphoinositide 3-kinases; AKT: Protein kinase B; MTORC: mammalian target of rapamycin complex; AXL: AXL Receptor Tyrosine Kinase; EGFR: Epidermal growth factor receptor; EMT: Epithelial to mesenchymal transition; CTGF: Connective tissue growth factor; BCL-XL: B-cell lymphoma-extra-large gene; MYPT1: Myosin Phosphatase Target Subunit 1; IAP1: Apoptosis inhibitor 1; ABCC1: ATP Binding Cassette Subfamily C Member 1; ABCB1: ATP binding cassette subfamily B member 1; ABCG2: TP Binding Cassette Subfamily G Member 2; PD-L1: Programmed death-ligand 1; CSF: colony stimulating factor; IL-6: Interleukin 6; PD-1: Programmed cell death protein 1; ARG1: Arginase 1; CTLS: Cytotoxic T lymphocytes; TAMS: Tumor-associated macrophages; MDSCS: Myeloid-derived suppressor cells.
Paper: The YAP/TAZ Signaling Pathway in the Tumor Microenvironment and Carcinogenesis: Current Knowledge and Therapeutic Promises. Ángel Ortega, et al. Int J Mol Sci. 2022 Jan;23(1):430. PMC8745604, F4
Pathway figure: YAP/TAZ Signaling Pathway in the Tumor Microenvironment and Carcinogenesis: Current Knowledge and Therapeutic Promises
